Possible Homo sapiens genes, matched automatically to the figure's text: EGF, GRB2, TNF, MYD88, TRAF6, TAB1, ELK1, MAX

Caption: Modulating the MAPK signaling pathway of LQZ against AD. EGF, IL-1, and TNF initiate a series of kinase activations through their respective cell surface receptors in the MAPK pathway: EGFR (RTK), IL-1R, and TNFR. These activations lead to the activation of p-MAPK3/1 (p-ERK1/2) and p-MAPK14 (p38), which, in turn, activate p65. This regulates the release of inflammatory factors such as IL-1β, IL-6, and TNF-α, influencing cellular processes such as proliferation, differentiation, apoptosis, inflammatory responses, and cytokine production. The therapeutic effect of LQZ-H on AD potentially involves reducing the expressions of EGFR, p-MAPK1/3, p-MAPK14, IL-1β, IL-6, and TNF-α, thus inhibiting the MAPK pathway
Paper: Liangxue-Qushi-Zhiyang
Decoction Ameliorates DNCB-Induced
Atopic Dermatitis in Mice through the MAPK Signaling Pathway Based
on Network Pharmacology. Lili Zhang, et al. ACS Omega. 2024 Apr 23;9(16). PMC11044150, F10
Pathway figure: Modulating the MAPK signaling pathway of LQZ against AD
